Organism: Bacillus subtilis 168
Source: SubtiWiki functional category

Genes and their functions:
- csbB (BSU_08600): lipoteichoic acid glycosylation , survival of stress conditions
   product: lipoteichoic acid glycosyltransferase
   localization: cell membrane (according to Swiss-Prot)
- dgkA (BSU_25310): cell wall biosynthesis
   product: undecaprenol kinase
   EC: 2.7.1.107
   reaction: ATP + di-trans,octa-cis-undecaprenol => ADP + di-trans,octa-cis-undecaprenyl phosphate + H+ (according to UniProt)
   localization: cell membrane at the septum [PMID 15743965]
- dgkB (BSU_06720): biosynthesis of lipoteichoic acid
   product: diacylglycerol kinase
   EC: 2.7.1.107
   reaction: 1,2-diacyl-sn-glycerol + ATP => 1,2-diacyl-sn-glycero-3-phosphate + ADP + H+ (according to UniProt)
- ltaS (BSU_07710): biosynthesis of lipoteichoic acid
   product: major lipoteichoic acid synthase
   EC: 2.7.8.-
   cofactors: Mn(2+) [PMID 37794032]
   modification: phosphorylated on Thr-297 [PMID 19229300]; can be phosphorylated by prkC in vitro [PMID 30478337]
   localization: cell membrane, at the septum of the cell [PMID 15743965]; extracellular (signal peptide) [PMID 18957862]
- yfhO (BSU_08610): lipoteichoic acid glycosylation
   product: glycosyltransferase
   reaction: moves GlcNAc sugar moieties from a C55-P intermediate onto the lipoteichoic acid backbone on the outside of the cell [PMID 29343515]
   localization: cell membrane, with large extracellular loop [PMID 29343515]
- yfnI (BSU_07260): biosynthesis of lipoteichoic acid
   product: minor lipoteichoic acid synthetase
   modification: phosphorylation on (Thr-311 OR Ser-312) [PMID 17218307]; can be phosphorylated by prkC on Thr-297 in vitro [PMID 30478337]
   localization: extracellular (signal peptide) [PMID 18957862]
- yqgS (BSU_24840): biosynthesis of lipoteichoic acid
   product: minor lipoteichoic acid synthase
   modification: can be phosphorylated by prkC in vitro [PMID 30478337]
   localization: localizes to the division septum [PMID 19229300]
- yvgJ (BSU_33360): biosynthesis of lipoteichoic acid
   product: lipoteichoic acid synthesis primase
   modification: can be phosphorylated by prkC in vitro [PMID 30478337]
   localization: cell membrane (according to UniProt)

The category is: Biosynthesis of lipoteichoic acid

Parent categories: Metabolism > Additional metabolic pathways > Biosynthesis of cell wall components
